One subsystem of OptFlux repository model iWV1314, a genome-scale metabolic model of an organism that the file does not name: 1 reaction.

- 0.072 L-lysine_C6H14N2O2 + 0.041 L-phenylalanine_C9H11NO2 + 0.021 L-methionine_C5H11NO2S + 0.123 L-alanine_C3H7NO2 + 0.094 L-leucine_C6H13NO2 + 0.092 L-serine_C3H7NO3 + 0.087 L-valine_C5H11NO2 + 0.124 glycine_C2H5NO2 + 0.025 L-histidine_C6H9N3O2 + 0.018 L-cysteine_C3H7NO2S + 0.077 L-threonine_C4H9NO3 + 0.076 L-aspartate_C4H7NO4 + 0.066 L-isoleucine_C6H13NO2 + 0.089 L-glutamate_C5H9NO4 + 0.065 L-asparagine_C4H8N2O3 + 0.025 L-tryptophan_C11H12N2O2 + 5.412 ATP_C10H16N5O13P3 + 0.051 L-arginine_C6H14N4O2 + 0.054 L-tyrosine_C9H11NO3 + 0.062 L-proline_C5H9NO2 + 0.094 L-glutamine_C5H10N2O3 => protein for biomass and amylase + 5.412 phosphate_H3O4P + 5.412 ADP_C10H15N5O10P2 in the cytosol. Protein+Amylase production, no gene assigned.

Subsystem: Protein+Amylase production